MNXR193595: reaction in the MetaNetX namespace

Reaction: a [biotin carboxyl-carrier protein]-L-lysine + biotinyl-5'-AMP = N(6)-biotinyl-L-lysine residue + 2 H(+) + AMP
Mass and charge balanced.
Compounds:
- a [biotin carboxyl-carrier protein]-L-lysine (MNXM1089680; metacycM:BCCP-L-lysine), C6H13N2O*2, charge 1, SMILES [*]N[C@@H](CCCC[NH3+])C([*])=O
- biotinyl-5'-AMP (MNXM1104306; chebi:62414), C20H27N7O9PS, charge -1, SMILES NC1=NC=NC2=C1N=CN2[C@@H]1O[C@H](COP(=O)([O-])OC(=O)CCCC[C@@H]2SC[C@@H]3NC(=O)N[C@@H]32)[C@@H](O)[C@H]1O
- N(6)-biotinyl-L-lysine residue (MNXM145588; chebi:83144), C16H26N4O3S*2, charge 0, SMILES [*]N[C@@H](CCCCNC(=O)CCCC[C@@H]1SC[C@@H]2NC(=O)N[C@@H]21)C([*])=O
- H(+) (MNXM1; mnx:PROTON), H, charge 1, SMILES [H+]
- AMP (MNXM728294; chebi:456215), C10H12N5O7P, charge -2, SMILES NC1=NC=NC2=C1N=CN2[C@@H]1O[C@H](COP(=O)([O-])[O-])[C@@H](O)[C@H]1O

The same reaction in each source database:
- MetaCyc RXN-22002: a [biotin carboxyl-carrier protein]-L-lysine + biotinyl-5'-adenylate => a [biotin carboxyl-carrier protein]-N6-biotinyl-L-lysine + AMP + 2 H+
